Relations of Homo sapiens PCED1B in Comparative Toxicogenomics Database, through Pathway Commons
Gene-to-gene relations here were derived automatically, often by joining two papers through a shared chemical. They need not mean that one gene acts on the other.

PCED1B has its expression controlled by PPARA [PMID 19710929]; TGFB1 [PMID 30165855].
PCED1B is affected by 17beta-estradiol [PMID 30165855, 31614463]; 2,3,7,8-tetrachlorodibenzodioxine [PMID 21570461, 22298810]; Arsenic [PMID 25304211]; N(alpha)-methyl-L-tryptophan [PMID 31054353]; S-(1,2-dichlorovinyl)-L-cysteine [PMID 35811015]; Vincristine [PMID 23649840]; afimoxifene [PMID 21233418]; all-trans-retinoic acid [PMID 23830798]; benzo[a]pyrene [PMID 27901495]; bisphenol A [PMID 31601247]; butanal [PMID 26079696]; cytarabine [PMID 21198554]; estrogen [PMID 21233418]; fonofos [PMID 22847954]; formaldehyde [PMID 23649840, 27664576]; lipopolysaccharide [PMID 35811015]; mono(2-ethylhexyl) phthalate [PMID 36695872]; nickel atom [PMID 24768652, 25583101]; parathion [PMID 22847954]; pirinixic acid [PMID 19710929]; sulforaphane [PMID 31838189]; terbufos [PMID 22847954]; urethane [PMID 28818685]; zoledronic acid [PMID 24714768].